1,2-epoxy-3-(p-nitrophenoxy)propane
Mus musculus, Comparative Toxicogenomics Database, MeSH C007606

Interactions in context:
- GSTT1 protein affects the metabolism of 1,2-epoxy-3-(p-nitrophenoxy)propane (PMID 17827337, 9854036)
- GSTT3 protein affects the metabolism of 1,2-epoxy-3-(p-nitrophenoxy)propane (PMID 12038961)
